phospho-PLA2 pathway
Signed pathway graph from Reactome. Organism: Homo sapiens.

- Lecithin activates or gives rise to (+) 2-Lysophosphatidylcholine; Arachidonate
- H2O activates or gives rise to (+) 2-Lysophosphatidylcholine; Arachidonate
- Active PLA2:phosphatidylcholine is a complex of Ca2+, PLA2G4A, Lecithin
- Active PLA2:phosphatidylcholine activates or gives rise to (+) Arachidonate

Genes (1): PLA2G4A